MNXR178611: RXNQT-4245.c

Reaction: 15-Nonacosanol (MNXM116182) = nonacosane (MNXM725070)
Not balanced or not checked.
Compounds:
- 15-Nonacosanol (MNXM116182; chebi:184816), C29H60O, charge 0, SMILES CCCCCCCCCCCCCCC(O)CCCCCCCCCCCCCC
- nonacosane (MNXM725070; chebi:7613), C29H60, charge 0, SMILES CCCCCCCCCCCCCCCCCCCCCCCCCCCCC

The same reaction in each source database:
- ModelSEED rxn28938 (RXNQT-4245.c): Nonacosane = 15-nonacosanol
